UDP-N-acetyl-beta-L-quinovosamine (cpd32630) in ModelSEED biochemistry

formula C17H25N3O16P2, charge -2, mass 589.342; SMILES CC(=O)N[C@@H]1[C@@H](OP(=O)([O-])OP(=O)([O-])OC[C@H]2O[C@@H](n3ccc(=O)[nH]c3=O)[C@H](O)[C@@H]2O)O[C@@H](C)[C@H](O)[C@H]1O; InChIKey INJACODUUNZJCO-STPPRWQLSA-L

MetaCyc CPD-15646

Formed in:
- UDP-N-acetyl-beta-L-rhamnosamine <=> UDP-N-acetyl-beta-L-quinovosamine (rxn48030)
Consumed in:
- Undecaprenyl diphospho N-acetyl-glucosamine + UDP-N-acetyl-beta-L-quinovosamine <=> UDP + H+ + alpha-L- QuiNAc-(1->3)-alpha-D-GlcNAc-PP-undecaprenol (rxn59491)